Curated chemical-gene interactions, Comparative Toxicogenomics Database
Organism: Rattus norvegicus

Interactions in context:
- the compound inhibits the reaction [Mevinphos results in increased activity of and results in increased phosphorylation of AKT1 protein] (PMID 24462917)

Effects on cell and tissue processes:
- the compound inhibits the reaction [Mevinphos affects regulation of blood pressure], in Medulla Oblongata (PMID 24462917)

Compound: PI103 (MeSH C522973)
